MNXR162905: reaction in the MetaNetX namespace

Reaction: Beta hydroxy tetradecanoic acid + FAD + acyl carrier protein = Tetradecanoyl-ACP + FADH2 + O2
Not balanced or not checked.
Compounds:
- Beta hydroxy tetradecanoic acid (MNXM1092604; biggM:bhtetdec)
- FAD (MNXM1364149; chebi:57692), C27H33N9O15P2, charge 0, SMILES CC1=CC2=C(C=C1C)N(C[C@H](O)[C@H](O)[C@H](O)COP(=O)(O)OP(=O)(O)OC[C@H]1O[C@@H](N3C=NC4=C3N=CN=C4N)[C@H](O)[C@@H]1O)C1=NC(=O)NC(=O)C1=N2
- acyl carrier protein (named as in the source reaction)
- Tetradecanoyl-ACP (MNXM1094278; biggM:tetacp)
- FADH2 (MNXM1105762; chebi:58307), C27H33N9O15P2, charge -2, SMILES CC1=CC2=C(C=C1C)N(C[C@H](O)[C@H](O)[C@H](O)COP(=O)([O-])OP(=O)([O-])OC[C@H]1O[C@@H](N3C=NC4=C3N=CN=C4N)[C@H](O)[C@@H]1O)C1=C(N2)C(=O)NC(=O)N1
- O2 (MNXM735438; chebi:15379), O2, charge 0, SMILES O=O

The same reaction in each source database:
- BiGG TAM4: Acyl carrier protein + Flavin adenine dinucleotide oxidized + Beta hydroxy tetradecanoic acid = Flavin adenine dinucleotide reduced + O2 O2 + Tetradecanoyl-ACP
